Regulated entity: C5 convertase complex (C3bBbC3b)
Type: complex
Organism: Homo sapiens
Identifier: SIGNOR-C315
Members: C3, C3 convertase complex (C3bBb)

Curated causal relations that act on it:
1. C3 (Complement C3) is a component of C5 convertase complex (C3bBbC3b) (complex); regulator modified by cleavage:Arg748.
  Evidence (PMID 26489954; Homo sapiens, blood; complement C3b fragment: PRO_0000005911): In addition to the surface‐bound C3 convertase, a fluid‐phase convertase can be formed by association of water‐reacted C3, termed C3(H20), to FB thus constantly maintaining a low level of complement activation in solution (tick‐over). Both of the surface‐bound C3 convertases can bind a C3b molecule whereby the C5 convertases are formed. These cleave C5 into C5a and C5b, thus initiating the terminal pathway and leading to formation of the membrane attack complex (MAC).
2. C3 convertase complex (C3bBb) (complex: CFB, C3) is a component of C5 convertase complex (C3bBbC3b) (complex).
  Evidence (PMID 26489954; Homo sapiens, blood): In addition to the surface‐bound C3 convertase, a fluid‐phase convertase can be formed by association of water‐reacted C3, termed C3(H20), to FB thus constantly maintaining a low level of complement activation in solution (tick‐over). Both of the surface‐bound C3 convertases can bind a C3b molecule whereby the C5 convertases are formed. These cleave C5 into C5a and C5b, thus initiating the terminal pathway and leading to formation of the membrane attack complex (MAC).